Equation: isopyridoxal + NAD(+) = 5-pyridoxolactone + NADH + H(+)
Participants:
- isopyridoxal: CHEBI:17889; formula C8H9NO3, charge 0; SMILES Cc1ncc(C=O)c(CO)c1O
- NAD(+) [NAD(1−)]: CHEBI:57540; formula C21H26N7O14P2, charge -1; SMILES NC(=O)c1ccc[n+]([C@@H]2O[C@H](COP(=O)([O-])OP(=O)([O-])OC[C@H]3O[C@@H](n4cnc5c(N)ncnc54)[C@H](O)[C@@H]3O)[C@@H](O)[C@H]2O)c1
- 5-pyridoxolactone: CHEBI:2124; formula C8H7NO3, charge 0; SMILES Cc1ncc2c(c1O)COC2=O
- NADH [NADH(2−)]: CHEBI:57945; formula C21H27N7O14P2, charge -2; SMILES NC(=O)C1=CN([C@@H]2O[C@H](COP(=O)([O-])OP(=O)([O-])OC[C@H]3O[C@@H](n4cnc5c(N)ncnc54)[C@H](O)[C@@H]3O)[C@@H](O)[C@H]2O)C=CC1
- H(+) [hydron]: CHEBI:15378; formula H, charge 1; SMILES [H+]
Reaction SMILES (left to right): CC1=C(O)C(CO)=C(C=O)C=N1.NC(=O)C1=CC=C[N+]([C@@H]2O[C@H](COP(=O)([O-])OP(=O)([O-])OC[C@H]3O[C@@H](N4C=NC5=C4N=CN=C5N)[C@H](O)[C@@H]3O)[C@@H](O)[C@H]2O)=C1>>CC1=NC=C2C(=O)OCC2=C1O.NC(=O)C1=CN([C@@H]2O[C@H](COP(=O)([O-])OP(=O)([O-])OC[C@H]3O[C@@H](N4C=NC5=C4N=CN=C5N)[C@H](O)[C@@H]3O)[C@@H](O)[C@H]2O)C=CC1.[H+]
Status: approved, chemically balanced.

Literature: PMID:3533936

Enzyme classification: EC 1.1.1.416, isopyridoxal dehydrogenase (5-pyridoxolactone-forming)
Cross-references: MetaCyc RXN-19621
Rhea entry RHEA:51588.
